SQLE: pathway-derived functional interactions
Reactome functional interaction network. Organism: Homo sapiens.

- SQLE is acted on by [expression control] SREBF1, SREBF2.